Glycine cleavage
Organism: Saccharomyces cerevisiae. WikiPathways WP345.
Classified as: classic metabolic pathway; glycine degradation pathway

In eukaryotes the mitochondrial glycine cleavage complex (glycine decarboxylase complex) is a loosely-associated multienzyme complex that catalyzes the oxidative cleavage of glycine to carbon dioxide, ammonia, and a methylene group, in a multistep reaction (in [Nakai05]). The methylene group, carried by 5,10-methylenetetrahydropteroyl mono-L-glutamate, enters cellular one-carbon metabolism. In mammals, it is the primary pathway for glycine catabolism [Hampson83].

The glycine cleavage complex is composed of four different proteins: the P-protein ( EC 1.4.4.2, glycine dehydrogenase (aminomethyl-transferring)); the T-protein ( EC 2.1.2.10, aminomethyltransferase); the L-protein ( EC 1.8.1.4, dihydrolipoyl dehydrogenase); and the H-protein (lipoyl-carrier protein, a non-enzyme that contains a lipoyl group that interacts successively with the three other components of the complex during the enzymatic reactions. The L-protein (also known as the E3 component) also participates in the pyruvate decarboxylation to acetyl CoA, the 2-oxoglutarate decarboxylation to succinyl-CoA, and the 2-oxoisovalerate decarboxylation to isobutanoyl-CoA multienzyme systems.

Description from YeastPathways.

How the pathway is wired:
- a [glycine-cleavage complex H protein] N6-lipoyl-L-lysine <=> a [glycine-cleavage complex H protein] N6-aminomethyldihydrolipoyl-L-lysine (also taking part, side not shown in the drawing: CO₂, (L-glycine, H⁺); catalysed by GCV2)
- a [glycine-cleavage complex H protein] N6-aminomethyldihydrolipoyl-L-lysine <=> a [glycine-cleavage complex H protein] N6-dihydrolipoyl-L-lysine (also taking part, side not shown in the drawing: THF, (5,10-methylene-THF, NH₄⁺); catalysed by GCV1)
- a [glycine-cleavage complex H protein] N6-dihydrolipoyl-L-lysine <=> a [glycine-cleavage complex H protein] N6-lipoyl-L-lysine (also taking part, side not shown in the drawing: (NADH, H⁺), NAD+; catalysed by LPD1)

Members (3): GCV2, LPD1, GCV1

Compounds: L-glycine, a [glycine-cleavage complex H protein] N6-aminomethyldihydrolipoyl-L-lysine, a [glycine-cleavage complex H protein] N6-lipoyl-L-lysine, THF, NAD+, 5,10-methylene-THF, CO₂, NH₄⁺, a [glycine-cleavage complex H protein] N6-dihydrolipoyl-L-lysine, H⁺, NADH

References:
- (1983) Regulation of the glycine cleavage system in the isolated perfused rat liver J. Biol. Chem.. DOI 10.1016/S0021-9258(17)43585-X
- glycine cleavage YeastPathways. URL https://pathway.yeastgenome.org/YEAST/NEW-IMAGE?type=PATHWAY&object=GLYCLEAV-PWY
- Danson MJ et al. (1984) Dihydrolipoamide dehydrogenase from halophilic archaebacteria. Biochem J. PMID 6426463
- de Kok A et al. (1998) The pyruvate dehydrogenase multi-enzyme complex from Gram-negative bacteria. Biochim Biophys Acta. PMID 9655933
- Douce R et al. (2001) The glycine decarboxylase system: a fascinating complex. Trends Plant Sci. PMID 11286922
- Faure M et al. (2000) Interaction between the lipoamide-containing H-protein and the lipoamide dehydrogenase (L-protein) of the glycine decarboxylase multienzyme system 2. Crystal structures of H- and L-proteins. Eur J Biochem. PMID 10806386
- Fries M et al. (2003) Reaction mechanism of the heterotetrameric (alpha2beta2) E1 component of 2-oxo acid dehydrogenase multienzyme complexes. Biochemistry. PMID 12795594
- Ghrist AC et al. (2001) GcvR interacts with GcvA to inhibit activation of the Escherichia coli glycine cleavage operon. Microbiology (Reading). PMID 11495998
- Jolley KA et al. (1996) Dihydrolipoamide dehydrogenase from the halophilic archaeon Haloferax volcanii: homologous overexpression of the cloned gene. J Bacteriol. PMID 8655478
- Kume A et al. (1991) The glycine cleavage system. Molecular cloning of the chicken and human glycine decarboxylase cDNAs and some characteristics involved in the deduced protein structures. J Biol Chem. PMID 1993704
- Kure S et al. (2006) Comprehensive mutation analysis of GLDC, AMT, and GCSH in nonketotic hyperglycinemia. Hum Mutat. PMID 16450403
- Lokanath NK et al. (2004) Purification, crystallization and preliminary crystallographic analysis of the glycine-cleavage system component T-protein from Pyrococcus horikoshii OT3. Acta Crystallogr D Biol Crystallogr. PMID 15272174
- Milne JL et al. (2002) Molecular architecture and mechanism of an icosahedral pyruvate dehydrogenase complex: a multifunctional catalytic machine. EMBO J. PMID 12411477
- Nakai T et al. (2005) Structure of P-protein of the glycine cleavage system: implications for nonketotic hyperglycinemia. EMBO J. PMID 15791207
- Okamura-Ikeda K et al. (2005) Crystal structure of human T-protein of glycine cleavage system at 2.0 A resolution and its implication for understanding non-ketotic hyperglycinemia. J Mol Biol. PMID 16051266
- Okamura-Ikeda K et al. (1992) Molecular cloning of a cDNA encoding chicken T-protein of the glycine cleavage system and expression of the functional protein in Escherichia coli. Effect of mRNA secondary structure in the translational initiation region on expression. J Biol Chem. PMID 1526969
- Piper MD et al. (2002) Regulation of the yeast glycine cleavage genes is responsive to the availability of multiple nutrients. FEMS Yeast Res. PMID 12702322
- Shaag A et al. (1999) Molecular basis of lipoamide dehydrogenase deficiency in Ashkenazi Jews. Am J Med Genet. PMID 9934985
- Walker JL et al. (1986) Glycine decarboxylase multienzyme complex. Purification and partial characterization from pea leaf mitochondria. J Biol Chem. PMID 3080433
- Yamamoto M et al. (1991) The glycine cleavage system. Occurrence of two types of chicken H-protein mRNAs presumably formed by the alternative use of the polyadenylation consensus sequences in a single exon. J Biol Chem. PMID 1993703
- Zhou ZH et al. (2001) The remarkable structural and functional organization of the eukaryotic pyruvate dehydrogenase complexes. Proc Natl Acad Sci U S A. PMID 11752427